N-Acetyl-D-glucosamine(anhydrous)N-Acetylmuramic acid (cpd15396) in ModelSEED biochemistry

formula C19H29N2O12, charge -1, mass 477.0

BiGG anhgm

Formed in:
- H2O + N-Acetyl-D-glucosamine(anhydrous)N-Acetylmuramyl-tripeptide <=> L-alanine-D-glutamate-meso-2,6-diaminoheptanedioate + N-Acetyl-D-glucosamine(anhydrous)N-Acetylmuramic acid (rxn08073)
- H2O + N-Acetyl-D-glucosamine(anhydrous)N-Acetylmuramyl-tetrapeptide <=> L-alanine-D-glutamate-meso-2,6-diaminoheptanedioate-D-alanine + N-Acetyl-D-glucosamine(anhydrous)N-Acetylmuramic acid (rxn08076)
- H+ [outside] + N-Acetyl-D-glucosamine(anhydrous)N-Acetylmuramic acid [outside] <=> H+ [inside] + N-Acetyl-D-glucosamine(anhydrous)N-Acetylmuramic acid [inside] (rxn08081)
- N-Acetyl-D-glucosamine(anhydrous)N-Acetylmuramic acid [inside] <=> N-Acetyl-D-glucosamine(anhydrous)N-Acetylmuramic acid [outside] (rxn08135)
Consumed in:
- H2O + N-Acetyl-D-glucosamine(anhydrous)N-Acetylmuramic acid <=> N-Acetyl-D-glucosamine + 1,6-anhydrous-N-Acetylmuramate (rxn08080)